1-Naphthylamine
Mus musculus, Comparative Toxicogenomics Database, MeSH D015057

Interactions in context:
- 1-Naphthylamine binds to and results in increased activity of AHR protein (PMID 11790108)
- SULT3A1 protein results in increased sulfation of 1-Naphthylamine (PMID 18725199)
